Transport systems of one family in the Transporter Classification Database (Putative transport proteins).

Uncharacterized protein of 366 aas and 7 TMSs in a 2 + 2 + 2 + 1 arrangement.
Example: UP of Methanocorpusculum labreanum
Protein: MLAB_RS00950 (A2SPV3) - Uncharacterized protein - Methanocorpusculum labreanum (strain ATCC 43576 / DSM 4855 / Z) - 7 TMS

Uncharacterized protein of 267 aas and 7 TMSs.
Example: UP of Methanospirillum hungatei
Protein: MHUN_RS02855 (Q2FUG5) - Uncharacterized protein - Methanospirillum hungatei JF-1 (strain ATCC 27890 / DSM 864 / NBRC 100397 / JF-1) - 7 TMS

Uncharacterized protein of 314 aas and 5 TMSs in a 2 + 2 + 1 arrangement.
Example: UP of Methanogenium cariaci
Protein: WP_062398606.1 - hypothetical protein - Methanogenium cariaci - 5 TMS

This is The Uncharacterized Archaeal/Bacterial Protein 12 (UABP12) Family (TC 9.B.279).